androst-4-ene-3,17-dione (Homo sapiens): relations recorded in Comparative Toxicogenomics Database

androst-4-ene-3,17-dione is produced from 17alpha-hydroxyprogesterone [PMID 7578007, 10049998, 10406467, 12915666]; androst-5-ene-3,17-dione.
androst-4-ene-3,17-dione is used to produce 17beta-hydroxy-5alpha-androstan-3-one; testosterone [PMID 2197970, 8075637, 8099587, 8547185, 9536209, 10049998 and 1 more].